Data on one enzyme class from the literature (BRENDA) (part 6 of 6)
Reaction: [(R)-3-hydroxybutanoate]n + H2O = [(R)-3-hydroxybutanoate]n-x + [(R)-3-hydroxybutanoate]x
Natural substrates and products in Streptomyces roseolus SL3 CECT 7919: the enzyme from actinobacteria is active with medium-chain-length polyhydroxyalkanoate with 6 to 14 carbon atoms, e.g. poly(epsilon-caprolactone), EC 3.1.1.76, as well as with short-chain-length polyhydroxyalkanoates with 3 to 5 carbon atoms like poly(3-hydroxybutyrate) and poly(3-hydroxypropionate), but not with poly(ethylene succinate) and poly(L-lactide), substrate specificity in vivo, overview [Gangoiti 2012]; poly(3-hydroxybutyrate) + H2O -> ? [Gangoiti 2012]; poly(3-hydroxybutyrate-co-3-hydroxyvalerate) + H2O -> ? [Gangoiti 2012]; poly(3-hydroxypropionate) + H2O -> ? [Gangoiti 2012]
Substrates and products in Aspergillus fumigatus 76T-3: no substrates: polycaprolactone, or polylactide [Jung 2018]; poly(3-hydroxybutanoate) + H2O -> ? [Jung 2018]; poly(butylene succinate) + H2O -> ? [Jung 2018]; poly(ethylene succinate) + H2O -> ? [Jung 2018]
Natural substrates and products in Priestia megaterium N-18-25-9: poly[(R)-3-hydroxybutanoate]n + H2O -> poly[(R)-3-hydroxybutanoate]n-x + poly[(R)-3-hydroxybutanoate]x (the addition of PHB to the medium leads to a sixfold increase in PhaZBm mRNA, while the presence of glucose represses phaZBm expression) [Takaku 2006]
Substrates and products in Priestia megaterium N-18-25-9: p-nitrophenyl acetate + H2O -> p-nitrophenol + acetate [Takaku 2006]; p-nitrophenyl butyrate + H2O -> p-nitrophenol + butyrate [Takaku 2006]
Substrates and products in Azotobacter chroococcum MAL-201: PEG containing poly(3-hydroxybutyrate-co-3-hydroxyvalerate) + H2O -> ? (the relative substrate specificity of the i-PHA depolymerase of MAL-201 is poly(3-hydroxybutyric acid) > poly(3-hydroxybutyrate-co-3-hydroxyvalerate) > PHBVPEG copolymer) [Saha 2007]; poly(3-hydroxybutyrate-co-3-hydroxyvalerate) + H2O -> ? [Saha 2007]; poly(3-hydroxybutyric acid) + H2O -> ? [Saha 2007]
Natural substrates and products in Streptomyces beijiangensis SL15 / Streptomyces pulveraceus W3: the enzyme is active with medium-chain-length polyhydroxyalkanoate with 6 to 14 carbon atoms, e.g. poly(epsilon-caprolactone), EC 3.1.1.76, as well as with short-chain-length polyhydroxyalkanoates with 3 to 5 carbon atoms, but not with poly(ethylene succinate) and poly(L-lactide), substrate specificity in vivo, overview [Gangoiti 2012]; poly(3-hydroxybutyrate) + H2O -> ? [Gangoiti 2012]; poly(3-hydroxybutyrate-co-3-hydroxyvalerate) + H2O -> ? [Gangoiti 2012]
Substrates and products in Streptomyces ascomycinicus DSM Z 40822: the enzyme is able to degrade polyhydroxybutyrate, but also shows ability to degrade films made of poly(3-hydroxybutyrate-co-3-hydroxyvalerate) copolymers and a blend of poly(3-hydroxybutyrate) and starch (7:3 proportion wt/wt) [Garcia-Hidalgo 2013]; poly(3-hydroxybutyrate) + H2O -> 3-hydroxybutyrate + 3-hydroxybutyryl-3-hydroxybutyrate (average molecular mass of 437 kDa) [Garcia-Hidalgo 2013]; poly(3-hydroxybutyrate-co-3-hydroxyvalerate) + H2O -> ? (substrate co-polymer with 5 or 12% (wt) 3-hydroxyvalerate) [Garcia-Hidalgo 2013]
Substrates and products in Acidovorax sp. DP5: poly(3-hydroxybutanoate) + H2O -> ? [Vigneswari 2015]
Application in Acidovorax sp. DP5: degradation (the enzyme shows high percentage of degradation with poly(3-hydroxybutanoate) films with pH 9 and at 40°C) [Vigneswari 2015]; synthesis (highest extracellular depolymerase enzyme activity is achieved when 0.25% (w/v) of poly(3-hydroxybutanoate) and 1 g/L of urea are used as carbon and nitrogen source, respectively, in the culture media) [Vigneswari 2015]
Substrates and products in Pseudomonas alcaligenes: poly(3-hydroxybutyrate-co-3-hydroxyvalerate)n + H2O -> poly(3-hydroxybutyrate-co-3-hydroxyvalerate)n-x + poly(3-hydroxybutyrate-co-3-hydroxyvalerate) (BIOPOL) [Asano 2001]
Source tissue in Pseudomonas alcaligenes: cell culture [Asano 2001]
Natural substrates and products in Streptomyces exfoliatus K10: poly[(R)-3-hydroxybutanoate]n + H2O -> poly[(R)-3-hydroxybutanoate]n-x + poly[(R)-3-hydroxybutanoate]x (product: 3-hydroxybutyrate as sole product detected) [Klingbeil 1996]
Substrates and products in Streptomyces exfoliatus K10: poly[(R)-3-hydroxybutanoate]n + H2O -> poly[(R)-3-hydroxybutanoate]n-x + poly[(R)-3-hydroxybutanoate]x (product: 3-hydroxybutyrate as only product detected) [Klingbeil 1996]
Natural substrates and products in Leptothrix sp. (in: Bacteria) HS: poly[(R)-3-hydroxybutanoate]n + H2O -> poly[(R)-3-hydroxybutanoate]n-x + poly[(R)-3-hydroxybutanoate]x [Takeda 1998]
Substrates and products in Leptothrix sp. (in: Bacteria) HS: poly(3-hydroxybutyric acid) + H2O -> ? [Takeda 1998]
Natural substrates and products in Acidovorax sp. TP4: poly[(R)-3-hydroxybutanoate]n + H2O -> poly[(R)-3-hydroxybutanoate]n-x + poly[(R)-3-hydroxybutanoate]x [Kobayashi 1999]
Substrates and products in Acidovorax sp. TP4: poly(propiolactone)n + H2O -> poly(propiolactone)n-x + poly(propiolactone)n [Kobayashi 1999]
Natural substrates and products in Sphingomonas paucimobilis: poly[(R)-3-hydroxybutanoate]n + H2O -> poly[(R)-3-hydroxybutanoate]n-x + poly[(R)-3-hydroxybutanoate]x [Kobayashi 1999]
Source tissue in Sphingomonas paucimobilis: cell culture [Kobayashi 1999]
Natural substrates and products in Streptomyces sp. IN1: poly(3-hydroxybutyrate-co-3-hydroxyvalerate) + H2O -> ? [Allen 2011]
Substrates and products in Streptomyces sp. IN1: 4-nitrophenyl butyrate + H2O -> 4-nitrophenol + butyrate [Allen 2011]
Natural substrates and products in Comamonas testosteroni 31A: poly[(R)-3-hydroxybutyric acid] + H2O -> (R)-3-hydroxybutyric acid [Martinez-Tobin 2020]
Substrates and products in Comamonas testosteroni 31A: degradation activity of different rPhaZs is compared using a simple PHB plate-based method, adapted to test for various pH and temperatures [Martinez-Tobin 2020]
Natural substrates and products in Marinobacter algicola DG893: poly[(R)-3-hydroxybutyric acid] + H2O -> (R)-3-hydroxybutyric acid [Martinez-Tobin 2020]
Substrates and products in Marinobacter algicola DG893: degradation activity of different rPhaZs is compared using a simple PHB plate-based method, adapted to test for various pH and temperatures [Martinez-Tobin 2020]
Natural substrates and products in Pseudomonas putida U: (3-hydroxy-phenylalkanoic acid)n + H2O -> (3-hydroxy-phenylalkanoic acid)n-x + 3-hydroxy-phenylalkanoic acid (novel natural aromatic plastic with an even number of carbon atoms) [Garcia 1999]
Natural substrates and products in Schlegelella sp. KB1a: poly[(R)-3-hydroxybutanoate]n + H2O -> poly[(R)-3-hydroxybutanoate]n-x + poly[(R)-3-hydroxybutanoate]x [Romen 2004]
Natural substrates and products in Penicillium simplicissimum LAR13: poly[(R)-3-hydroxybutanoate]n + H2O -> poly[(R)-3-hydroxybutanoate]n-x + poly[(R)-3-hydroxybutanoate]x [Han 2002]
Substrates and products in Penicillium sp. DS9701-09a: poly[(R)-3-hydroxybutanoate]n + H2O -> poly[(R)-3-hydroxybutanoate]n-x + poly[(R)-3-hydroxybutanoate]x [Liu 2006]
Substrates and products in Purpureocillium lilacinum F4-5: poly(3-hydroxybutyrate-co-3-hydroxyvalerate) + H2O -> ? [Sang 2006]
Substrates and products in Penicillium sp. DS9713a-01: poly[(R)-3-hydroxybutanoate]n + H2O -> poly[(R)-3-hydroxybutanoate]n-x + poly[(R)-3-hydroxybutanoate]x (activity of mutant strain DS9713a-01 obtained by ultraviolet light mutagenesis is 97% higher than that of the wild-type strain. The DS9713a-01 mutant can completely degrade PHB films in 5 days. The wild-type strain achieves only 61% at the same time. The primary product is the monomer, 3-hydroxybutyric acid) [Ci 2006]
Substrates and products in Penicillium sp. DS9701-D2: poly (3-hydroxybutyrate) + H2O -> ? [Zhou 2009]
Substrates and products in Streptomyces kashimirensis AF1: poly (3-hydroxybutyrate) + H2O -> ? [Shah 2008]
Natural substrates and products in Aspergillus fumigatus 202: poly(3-hydroxybutyrate) + H2O -> ? [Bhatt 2010]
Application in Cupriavidus sp.: degradation (strain is able to degrade polyhydroxybutanoate film provided as sole carbon source, and readily degrades both polyhydroxybutanoate film and polyhydroxybutanoate particles in agar suspensions) [Martinez-Tobon 2018]
Application in Ralstonia sp.: degradation (strain is able to degrade polyhydroxybutanoate film provided as sole carbon source, even at pH 3.3-3.7, and readily degrades both polyhydroxybutanoate film and polyhydroxybutanoate particles in agar suspensions) [Martinez-Tobon 2018]
Substrates and products in Streptomyces lydicus MM10: poly(3-hydroxybutanoate) + H2O -> ? [Aly 2015]

Enzyme: EC 3.1.1.75: poly(3-hydroxybutyrate) depolymerase.
Protein in Streptomyces roseolus SL3 CECT 7919: isolated from sludge, gene phaZSroSL3 [Gangoiti 2012]
Protein in Aspergillus fumigatus 76T-3: studied in [Jung 2018]
Protein in Priestia megaterium N-18-25-9: phaZ (A0A8W8) (N-18-25-9) [Takaku 2006]
Protein in Azotobacter chroococcum MAL-201: studied in [Saha 2007]
Protein in Pseudomonas fluorescens: phaZ (Q51718) (GK13) [de Eugenio 2008]
Names used in Pseudomonas fluorescens: MCL-PHA depolymerase [de Eugenio 2008]; medium chain length polyhydroxyalkanoate depolymerase [de Eugenio 2008]; PhaZ [de Eugenio 2008]
Protein in Streptomyces beijiangensis SL15 / Streptomyces pulveraceus W3: studied in [Gangoiti 2012]
Protein in Streptomyces ascomycinicus DSM Z 40822: fkbU (Q9KIF2) (sp. nov., gene fkbU) [Garcia-Hidalgo 2013]
Protein in Acidovorax sp. DP5: studied in [Vigneswari 2015]
Protein in Pseudomonas alcaligenes: strains W2, W3 and W4, degradation of BIOPOL [Asano 2001]
Protein in Streptomyces exfoliatus K10: studied in [Klingbeil 1996]
Protein in Leptothrix sp. (in: Bacteria) HS: studied in [Takeda 1998]
Protein in Acidovorax sp. TP4: studied in [Kobayashi 1999]
Protein in Sphingomonas paucimobilis: studied in [Kobayashi 1999]
Protein in Streptomyces sp. IN1: soil isolate [Allen 2011]
Protein in Comamonas testosteroni 31A: phaZ (Q5Q138) (isolated from soil from a greenhouse) [Martinez-Tobin 2020]
Protein in Marinobacter algicola DG893: MDG893_02490 (A6EXA3) (isolated from laboratory culture of dinoflagellate Gymnodinium catenatum YC499B15) [Martinez-Tobin 2020]
Protein in Pseudomonas putida U: studied in [Garcia 1999]
Protein in Schlegelella sp. KB1a: phaZ (Q5YEW3) [Romen 2004]
Protein in Penicillium simplicissimum LAR13: LAR13 [Han 2002]
Protein in Penicillium sp. DS9701-09a: DS9701-09a [Liu 2006]
Protein in Purpureocillium lilacinum F4-5: studied in [Sang 2006]
Protein in Penicillium sp. DS9713a-01: DS9713a-01 [Ci 2006]
Protein in Penicillium sp. DS9701-D2: DS9701-D2 [Zhou 2009]
Protein in Streptomyces kashimirensis AF1: AF1 [Shah 2008]
Protein in Aspergillus fumigatus 202: a thermotolerant fungal soil isolate [Bhatt 2010]
Protein in Cupriavidus sp.: studied in [Martinez-Tobon 2018]
Protein in Ralstonia sp.: studied in [Martinez-Tobon 2018]
Protein in Streptomyces lydicus MM10: studied in [Aly 2015]
Protein in Pseudomonas fluorescens GK13: phaZ (Q51718) (GK13) [de Eugenio 2008]

References:
[Asano 2001] Asano, Y.; Watanabe, S. Isolation of poly(3-hydroxybutyrate) (PHB)-degrading microorganisms and characterization of PHB-depolymerase from Arthrobacter sp. strain W6 (2001), Biosci. Biotechnol. Biochem., 65, 1191-1194.
[Klingbeil 1996] Klingbeil, B.; Kroppenstedt, R.M.; Jendrossek, D. Taxonomic identification of Streptomyces exfoliatus K10 and characterization of its poly(3-hydroxybutyrate) depolymerase gene (1996), FEMS Microbiol. Lett., 142, 215-221.
[Takeda 1998] Takeda, M.; Koizumi, J.I.; Yabe, K.; Adachi, K. Thermostable poly(3-hydroxybutyrate) depolymerase of a thermophilic strain of Leptothrix sp. isolated from a hot spring (1998), J. Ferment. Bioeng., 85, 375-380.
[Kobayashi 1999] Kobayashi, T.; Sugiyama, A.; Kawase, Y.; Saito, T.; Mergaert, J.; Swings, J. Biochemical and genetic characterization of an extracellular poly(3-hydroxybutyrate) depolymerase from Acidovorax sp. strain TP4 (1999), J. Environ. Polym. Degrad., 7, 9-18.
[Garcia 1999] Garcia, B.; Olivera, E.R.; Minambres, B.; Fernandez-Valverde, M.; Canedo, L.M.; Prieto, M.A.; Garcia, J.L.; Martinez, M.; Luengo, J.M. Novel biodegradable aromatic plastics from a bacterial source. Genetic and biochemical studies on a route of the phenylacetyl-CoA catabolon (1999), J. Biol. Chem., 274, 29228-29241.
[Romen 2004] Romen, F.; Reinhardt, S.; Jendrossek, D. Thermotolerant poly(3-hydroxybutyrate)-degrading bacteria from hot compost and characterization of the PHB depolymerase of Schlegelella sp. KB1a (2004), Arch. Microbiol., 182, 157-164.
[Han 2002] Han, J.S.; Kim, M.N. Purification and characterization of extracellular poly(3-hydroxybutyrate) depolymerase from Penicillium simplicissimum LAR13 (2002), J. Microbiol., 40, 20-25.
[Takaku 2006] Takaku, H.; Kimoto, A.; Kodaira, S.; Nashimoto, M.; Takagi, M. Isolation of a Gram-positive poly(3-hydroxybutyrate) (PHB)-degrading bacterium from compost, and cloning and characterization of a gene encoding PHB depolymerase of Bacillus megaterium N-18-25-9 (2006), FEMS Microbiol. Lett., 264, 152-159.
[Saha 2007] Saha, S.P.; Patra, A.; Paul, A.K. Studies on intracellular degradation of polyhydroxyalkanoic acid-polyethylene glycol copolymer accumulated by Azotobacter chroococcum MAL-201 (2007), J. Biotechnol., 132, 325-330.
[Liu 2006] Liu, H.; Zhang, H.; Chen, S.; Liu, D.; Xia, H. Purification and properties of a poly(beta-hydroxybutyrate) depolymerase from Penicillium sp. (2006), J. Polym. Environ., 14, 419-426.
[Sang 2006] Sang, B.; Lee, W.; Hori, K.; Unno, H. Purification and characterization of fungal poly(3-hydroxybutyrate) depolymerase from Paecilomyces lilacinus F4-5 and enzymatic degradation of poly(3-hydroxybutyrate-co-3-hydroxyvalerate) film (2006), World J. Microbiol. Biotechnol., 22, 51-57.
[Ci 2006] Ci, S.; Shan, C.; Liu, D.; Xia, H. An extracellular poly(3-hydroxybutyrate) depolymerase from Penicillium sp. DS9713a-01 (2006), World J. Microbiol. Biotechnol., 22, 729-735.
[de Eugenio 2008] de Eugenio, L.I.; Garcia, J.L.; Garcia, P.; Prieto, M.A.; Sanz, J.M. Comparative analysis of the physiological and structural properties of a medium chain length polyhydroxyalkanoate depolymerase from Pseudomonas putida KT2442 (2008), Eng. Life Sci., 8, 260-267.
[Zhou 2009] Zhou, H.; Wang, Z.; Chen, S.; Liu, D.; Xia, H. Purification and characterization of extracellular poly(beta -hydroxybutyrate) depolymerase from Penicillium sp. DS9701-D2 (2009), Polym. -Plast. Technol. Eng., 48, 58-63.
[Shah 2008] Shah, A.A.; Hasan, F.; Hameed, A.; Ahmed, S. A novel poly(3-hydroxybutyrate)-degrading Streptoverticillium kashmirense AF1 isolated from soil and purification of PHB-depolymerase (2008), Acta Biol. Hung., 59, 489-499.
[Allen 2011] Allen, A.; Anderson, W.; Ayorinde, F.; Eribo, B. Isolation and characterization of an extracellular thermoalkanophilic P(3HB-co-3HV) depolymerase from Streptomyces sp. IN1 (2011), Int. Biodeterior. Biodegradation, 65, 777-785.
[Bhatt 2010] Bhatt, R.; Patel, K.; Trivedi, U. Purification and properties of extracellular poly(3-hydroxybutyrate) depolymerase produced by Aspergillus fumigatus 202 (2010), J. Polym. Environ., 18, 141-147.
[Gangoiti 2012] Gangoiti, J.; Santos, M.; Prieto, M.A.; de la Mata, I.; Serra, J.L.; Llama, M.J. Characterization of a novel subgroup of extracellular medium-chain-length polyhydroxyalkanoate depolymerases from actinobacteria (2012), Appl. Environ. Microbiol., 78, 7229-7237.
[Garcia-Hidalgo 2013] Garcia-Hidalgo, J.; Hormigo, D.; Arroyo, M.; de la Mata, I. Novel extracellular PHB depolymerase from Streptomyces ascomycinicus: PHB copolymers degradation in acidic conditions (2013), PLoS ONE, 8, e71699.
[Martinez-Tobon 2018] Martinez-Tobon, D.I.; Gul, M.; Elias, A.L.; Sauvageau, D. Polyhydroxybutyrate (PHB) biodegradation using bacterial strains with demonstrated and predicted PHB depolymerase activity (2018), Appl. Microbiol. Biotechnol., 102, 8049-8067 .
[Vigneswari 2015] Vigneswari, S.; Lee, T.; Bhubalan, K.; Amirul, A. Extracellular polyhydroxyalkanoate depolymerase by Acidovorax sp. DP5 (2015), Enzyme Res., 2015, 212159 .
[Aly 2015] Aly, M.; Tork, S.; Qari, H.; Al-Seeni, M. Poly-beta-hydroxy butyrate depolymerase from Streptomyces lydicus MM10, isolated from wastewater sample (2015), Int. J. Agric. Biol., 17, 891-900 .
[Jung 2018] Jung, H.; Yang, M.; Su, R. Purification, characterization, and gene cloning of an Aspergillus fumigatus polyhydroxybutyrate depolymerase used for degradation of polyhydroxybutyrate, polyethylene succinate, and polybutylene succinate (2018), Polym. Degrad. Stab., 154, 186-194 .
[Martinez-Tobin 2020] Martinez-Tobin, D.; Waters, B.; Elias, A.; Sauvageau, D. Streamlined production, purification, and characterization of recombinant extracellular polyhydroxybutyrate depolymerases (2020), MicrobiologyOpen, 9, e1001.